EC 2.3.1.5: arylamine N-acetyltransferase (BRENDA) (part 9 of 10)
Reaction: acetyl-CoA + an arylamine = CoA + an N-acetylarylamine

Dairou, J.; Petit, E.; Ragunathan, N.; Baeza-Squiban, A.; Marano, F.; Dupret, J.M.; Rodrigues-Lima, F. Arylamine N-acetyltransferase activity in bronchial epithelial cells and its inhibition by cellular oxidants (2009), Toxicol. Appl. Pharmacol., 236, 366-371.
Organisms: Homo sapiens, Mus musculus
Source tissue: alveolar cell (type II alveolar cell, presence of isoform Nat1. Exposure of cells to pathophysiologically relevant amounts of oxidants such as H2O2 or peroxyntrite, impairs the cellular biotransformation of aromatic amines) [Homo sapiens]; alveolar cell (type II alveolar cell, presence of isoform Nat2. Exposure of cells to pathophysiologically relevant amounts of oxidants such as H2O2 or peroxyntrite, impairs the cellular biotransformation of aromatic amines) [Mus musculus]; bronchial epithelial cell (presence of isoform Nat1. Exposure of cells to pathophysiologically relevant amounts of oxidants such as H2O2 or peroxyntrite, impairs the cellular biotransformation of aromatic amines) [Homo sapiens]; bronchial epithelial cell (presence of isoform Nat2. Exposure of cells to pathophysiologically relevant amounts of oxidants such as H2O2 or peroxyntrite, impairs the cellular biotransformation of aromatic amines) [Mus musculus]; Clara cell (presence of isoform Nat1. Exposure of cells to pathophysiologically relevant amounts of oxidants such as H2O2 or peroxyntrite, impairs the cellular biotransformation of aromatic amines) [Homo sapiens]; epithelial cell (presence of isoform Nat1. Exposure of cells to pathophysiologically relevant amounts of oxidants such as H2O2 or peroxyntrite, impairs the cellular biotransformation of aromatic amines) [Homo sapiens]; epithelial cell (presence of isoform Nat2. Exposure of cells to pathophysiologically relevant amounts of oxidants such as H2O2 or peroxyntrite, impairs the cellular biotransformation of aromatic amines) [Mus musculus]; lung (presence of isoform Nat1) [Homo sapiens]; lung (presence of isoform Nat2) [Mus musculus]
Application: medicine (exposure of lung epithelial cells to pathophysiologically relevant amounts of oxidants such as H2O2 or peroxyntrite, impairs the Nat1-dependent cellular biotransformation of aromatic amines) [Homo sapiens]; medicine (exposure of lung epithelial cells to pathophysiologically relevant amounts of oxidants such as H2O2 or peroxyntrite, impairs the Nat2-dependent cellular biotransformation of aromatic amines) [Mus musculus]

Rawal, J.; Jones, R.; Payne, A.; Gardner, I. Strategies to prevent N-acetyltransferase-mediated metabolism in a series of piperazine-containing pyrazalopyrimidine compounds (2008), Xenobiotica, 38, 1219-1239.
Organisms: Homo sapiens, Rattus norvegicus
Protein: isozyme NAT2 [Homo sapiens]
Substrates and products: acetyl-CoA + (1-methyl-5-piperazin-1-yl-3-propyl-1H-pyrazolo[4,3-d]pyrimidin-7-yl)-(5-methyl-pyridin-2-yl)-amine -> CoA + ? (i.e. UK-469,413. Acetylation by isozyme NAT2 in liver cytosol to N-acetylpiperazine metabolite) [Homo sapiens]; acetyl-CoA + (1-methyl-5-piperazin-1-yl-3-propyl-1H-pyrazolo[4,3-d]pyrimidin-7-yl)-(5-methyl-pyridin-2-yl)-amine -> CoA + ? (i.e. UK-469,413. Rapid acetylation in liver cytosol to N-acetylpiperazine metabolite) [Rattus norvegicus]
Localisation: cytosol [Homo sapiens, Rattus norvegicus]
Source tissue: liver [Homo sapiens, Rattus norvegicus]

Laurieri, N.; Dairou, J.; Egleton, J.E.; Stanley, L.A.; Russell, A.J.; Dupret, J.M.; Sim, E.; Rodrigues-Lima, F. From arylamine N-acetyltransferase to folate-dependent acetyl CoA hydrolase: impact of folic acid on the activity of (HUMAN)NAT1 and its homologue (MOUSE)NAT2 (2014), PLoS ONE, 9, e96370.
Organisms: Homo sapiens, Mus musculus
Substrates and products: acetyl-CoA + 4-aminobenzoate -> CoA + N-acetyl-4-aminobenzoate [Mus musculus, Homo sapiens]; acetyl-CoA + N-(4-aminobenzoyl)-L-glutamate -> CoA + N-(4-acetylaminobenzoyl)-L-glutamate [Mus musculus, Homo sapiens]
Cofactors: folate [Mus musculus, Homo sapiens]
Inhibitors (-): N-[3-(3,5-dimethylanilino)-1,4-dioxo-1,4-dihydronaphthalen-2-yl]benzenesulfonamide (selective competitive inhibitor) [Homo sapiens, Mus musculus]
Names used: arylamine N-acetyltransferase type 1 [Homo sapiens]; arylamine N-acetyltransferase type 2 [Mus musculus]; NAT1 [Homo sapiens]; NAT2 [Mus musculus]

Abuhammad, A.; Lowe, E.D.; McDonough, M.A.; Shaw Stewart, P.D.; Kolek, S.A.; Sim, E.; Garman, E.F. Structure of arylamine N-acetyltransferase from Mycobacterium tuberculosis determined by cross-seeding with the homologous protein from M. marinum: triumph over adversity (2013), Acta Crystallogr. Sect. D, 69, 1433-1446.
Organisms: Mycobacterium tuberculosis, Mycobacterium tuberculosis H37Rv
Protein: nat (P9WJI5) [Mycobacterium tuberculosis, Mycobacterium tuberculosis H37Rv]
Natural substrates and products: acetyl-CoA + hydralazine -> CoA + N-acetylhydralazine [Mycobacterium tuberculosis, Mycobacterium tuberculosis H37Rv]
Subunits: x * 64000, multi-angle light-scattering [Mycobacterium tuberculosis]
Molecular weight: 64000 Da (x * 64000, multi-angle light-scattering) [Mycobacterium tuberculosis]
Crystal structure: sitting drop vapor diffusion method, using either 0.2 M MgCl2 or 0.2 M CaCl2, in 0.1 M HEPES pH 7.0, with 20% (w/v) PEG 6000 [Mycobacterium tuberculosis]
Cloning: expressed in Escherichia coli NEB Express cells [Mycobacterium tuberculosis]
Purification: cobalt Talon column chromatography and Ni-NTA resin column chromatography [Mycobacterium tuberculosis]
Names used: TBNAT [Mycobacterium tuberculosis]

Cocaign, A.; Kubiak, X.; Xu, X.; Garnier, G.; Li de la Sierra-Gallay, I.; Chi-Bui, L.; Dairou, J.; Busi, F.; Abuhammad, A.; Haouz, A.; Dupret, J.M.; Herrmann, J.L.; Rodrigues-Lima, F. Structural and functional characterization of an arylamine N-acetyltransferase from the pathogen Mycobacterium abscessus: differences from other mycobacterial isoforms and implications for selective inhibition (2014), Acta Crystallogr. Sect. D, 70, 3066-3079.
Organisms: Mycobacteroides abscessus, Mycobacteroides abscessus CIP 104536T
Substrates and products: acetyl-CoA + 2-aminofluorene -> CoA + N-acetyl-2-aminofluorene [Mycobacteroides abscessus, Mycobacteroides abscessus CIP 104536T]; acetyl-CoA + 3,4-dichloroaniline -> CoA + N-acetyl-3,4-dichloroaniline [Mycobacteroides abscessus, Mycobacteroides abscessus CIP 104536T]; acetyl-CoA + 4-aminosalicylate -> CoA + N-acetyl-4-aminosalicylate [Mycobacteroides abscessus]; acetyl-CoA + 4-butoxyaniline -> CoA + N-acetyl-4-butoxyaniline [Mycobacteroides abscessus]; acetyl-CoA + 4-iodoaniline -> CoA + N-acetyl-4-iodoaniline [Mycobacteroides abscessus, Mycobacteroides abscessus CIP 104536T]; acetyl-CoA + 5-aminosalicylate -> CoA + N-acetyl-5-aminosalicylate [Mycobacteroides abscessus]; acetyl-CoA + hydralazine -> CoA + N-acetyl-hydralazine [Mycobacteroides abscessus]; acetyl-CoA + isoniazid -> CoA + N-acetyl-isoniazid [Mycobacteroides abscessus, Mycobacteroides abscessus CIP 104536T]; no activity with 4-aminobenzoic acid, ambroxol, trimethoprim, sulfamethazine, sulfamethoxazole, sulfadiazine, and sulfapyridine [Mycobacteroides abscessus, Mycobacteroides abscessus CIP 104536T]
Inhibitors (-): piperidinol (poor inhibition) [Mycobacteroides abscessus]
KM: 0.146 mM for 2-Aminofluorene (apparent value, at pH 7.5 and 37°C) [Mycobacteroides abscessus]; 0.157 mM for 3,4-dichloroaniline (apparent value, at pH 7.5 and 37°C) [Mycobacteroides abscessus]; 0.393 mM for hydralazine (apparent value, at pH 7.5 and 37°C) [Mycobacteroides abscessus]; 0.462 mM for 4-butoxyaniline (apparent value, at pH 7.5 and 37°C) [Mycobacteroides abscessus]; 0.662 mM for 5-Aminosalicylate (apparent value, at pH 7.5 and 37°C) [Mycobacteroides abscessus]; 1.386 mM for 4-iodoaniline (apparent value, at pH 7.5 and 37°C) [Mycobacteroides abscessus]; 3.827 mM for 4-Aminosalicylate (apparent value, at pH 7.5 and 37°C) [Mycobacteroides abscessus]; 6.754 mM for isoniazid (apparent value, at pH 7.5 and 37°C) [Mycobacteroides abscessus]
kcat: 1 s-1 for 4-Aminosalicylate (apparent value, at pH 7.5 and 37°C) [Mycobacteroides abscessus]; 8 s-1 for 3,4-dichloroaniline (apparent value, at pH 7.5 and 37°C) [Mycobacteroides abscessus]; 9 s-1 for isoniazid (apparent value, at pH 7.5 and 37°C) [Mycobacteroides abscessus]; 47 s-1 for 5-Aminosalicylate (apparent value, at pH 7.5 and 37°C) [Mycobacteroides abscessus]; 71 s-1 for 4-iodoaniline (apparent value, at pH 7.5 and 37°C) [Mycobacteroides abscessus]; 112 s-1 for 4-butoxyaniline (apparent value, at pH 7.5 and 37°C) [Mycobacteroides abscessus]; 168 s-1 for hydralazine (apparent value, at pH 7.5 and 37°C) [Mycobacteroides abscessus]; 199 s-1 for 2-Aminofluorene (apparent value, at pH 7.5 and 37°C) [Mycobacteroides abscessus]
kcat/KM: 0.252 mM-1 s-1 for 4-Aminosalicylate (apparent value, at pH 7.5 and 37°C) [Mycobacteroides abscessus]; 0.596 mM-1 s-1 for 4-iodoaniline (apparent value, at pH 7.5 and 37°C) [Mycobacteroides abscessus]; 1.317 mM-1 s-1 for isoniazid (apparent value, at pH 7.5 and 37°C) [Mycobacteroides abscessus]; 71.3 mM-1 s-1 for 5-Aminosalicylate (apparent value, at pH 7.5 and 37°C) [Mycobacteroides abscessus]; 244.4 mM-1 s-1 for 4-butoxyaniline (apparent value, at pH 7.5 and 37°C) [Mycobacteroides abscessus]; 434.5 mM-1 s-1 for hydralazine (apparent value, at pH 7.5 and 37°C) [Mycobacteroides abscessus]; 525.6 mM-1 s-1 for 3,4-dichloroaniline (apparent value, at pH 7.5 and 37°C) [Mycobacteroides abscessus]; 1363 mM-1 s-1 for 2-Aminofluorene (apparent value, at pH 7.5 and 37°C) [Mycobacteroides abscessus]
Subunits: x * 37000, SDS-PAGE [Mycobacteroides abscessus]; x * 31000, calculated from amino acid sequence [Mycobacteroides abscessus]
Molecular weight: 31000 Da (x * 31000, calculated from amino acid sequence) [Mycobacteroides abscessus]; 37000 Da (x * 37000, SDS-PAGE) [Mycobacteroides abscessus]
Crystal structure: vapor diffusion method, using 15% (w/v) PEG 6000, 5% (v/v) glycerol at 18°C [Mycobacteroides abscessus]
Cloning: expressed in Escherichia coli BL21 cells [Mycobacteroides abscessus]
Names used: (MYCAB)NAT1 [Mycobacteroides abscessus]; NAT [Mycobacteroides abscessus]

Xu, X.; Li de la Sierra-Gallay, I.; Kubiak, X.; Duval, R.; Chaffotte, A.F.; Dupret, J.M.; Haouz, A.; Rodrigues-Lima, F. Insight into cofactor recognition in arylamine N-acetyltransferase enzymes: structure of Mesorhizobium loti arylamine N-acetyltransferase in complex with coenzyme A (2015), Acta Crystallogr. Sect. D, 71, 266-273.
Organisms: Mesorhizobium loti
Protein: mlr4870 (Q98D42)
Substrates and products: acetyl-CoA + 4-aminosalicylate -> CoA + N-acetyl-4-aminosalicylate
kcat/KM: 9 mM-1 s-1 for 4-Aminosalicylate (at pH 7.5 and 25°C); 15 mM-1 s-1 for acetyl-CoA (at pH 7.5 and 25°C)
Variants: F42W (the mutant displays enzymatic properties similar to those of the wild type enzyme)
Crystal structure: in complex with CoA, sitting drop vapor diffusion method, using 20% (w/v) PEG 4000, 0.6 M NaCl, 0.1 M MES buffer pH 6.5
Cloning: expressed in Escherichia coli BL21(DE3) cells
Purification: Ni-NTA column chromatography
Names used: NAT1

Stepp, M.W.; Mamaliga, G.; Doll, M.A.; States, J.C.; Hein, D.W. Folate-dependent hydrolysis of acetyl-coenzyme A by recombinant human and rodent arylamine N-acetyltransferases (2015), Biochem. Biophys. Rep., 3, 45-50.
Organisms: Homo sapiens
Substrates and products: acetyl-CoA + 4-aminobenzoate -> CoA + N-acetyl-4-aminobenzoate; isoform NAT1 catalyzes acetyl-CoA hydrolysis in a folate-dependent manner, while isoform NAT2 does not
Cofactors: folate (isoform NAT1 catalyzes acetyl-CoA hydrolysis in a folate-dependent manner, while isoform NAT2 does not)
KM: 0.0543 mM for acetyl-CoA (isoform NAT1, at 37°C, pH not specified in the publication)
Cloning: expressed in Escherichia coli JM105 cells
Names used: NAT1 (isoform); NAT2 (isoform)

Minchin, R.F.; Butcher, N.J. The role of lysine(100) in the binding of acetylcoenzyme A to human arylamine N-acetyltransferase 1: implications for other acetyltransferases (2015), Biochem. Pharmacol., 94, 195-202.
Organisms: Homo sapiens
Substrates and products: 3'-dephospho-acetyl-CoA + 4-aminobenzoate -> 3'-dephospho-CoA + N-acetyl-4-aminobenzoate; 4-nitrophenyl acetate + 4-aminobenzoate -> 4-nitrophenol + N-acetyl-4-aminobenzoate; acetyl-CoA + 4-aminobenzoate -> CoA + N-acetyl-4-aminobenzoate
Variants: K100E (the mutation significantly increases the Ka value for acetyl-CoA without changing the Kb value for the acetyl acceptor 4-aminobenzoate); K100L (the mutation significantly increases the Ka value for acetyl-CoA without changing the Kb value for the acetyl acceptor 4-aminobenzoate); K100R (the mutation significantly decreases the Ka value for acetyl-CoA without changing the Kb value for the acetyl acceptor 4-aminobenzoate)
Names used: arylamine N-acetyltransferase 1; NAT1

Egleton, J.E.; Thinnes, C.C.; Seden, P.T.; Laurieri, N.; Lee, S.P.; Hadavizadeh, K.S.; Measures, A.R.; Jones, A.M.; Thompson, S.; Varney, A.; Wynne, G.M.; Ryan, A.; Sim, E.; Russell, A.J. Structure-activity relationships and colorimetric properties of specific probes for the putative cancer biomarker human arylamine N-acetyltransferase 1 (2014), Bioorg. Med. Chem., 22, 3030-3054.
Organisms: Homo sapiens
Natural substrates and products: acetyl-CoA + an arylamine -> CoA + an N-acetylarylamine
Inhibitors (-): N-(3-((2''-methoxyethyl)amino)-1,4-dioxo-1,4-dihydronaphthalen-2-yl)benzenesulfonamide; N-(3-(2''-chlorophenyl)-1,4-dioxo-1,4-dihydronaphthalen-2-yl)benzenesulfonamide; N-(3-(3'',5''-dimethylphenoxy)-1,4-dioxo-1,4-dihydronaphthalen-2-yl)benzenesulfonamide; N-(3-(3'',5''-dimethylphenylamino)-1,4-dioxo-1,4-dihydronaphthalen-2-yl)benzenesulfonamide; N-(3-(3'',5''-dimethylphenylamino)-5-nitro-1,4-dioxo-1,4-dihydronaphthalen-2-yl)benzenesulfonamide; N-(3-(3'',5''-dimethylphenylamino)-6-nitro-1,4-dioxo-1,4-dihydronaphthalen-2-yl)benzenesulfonamide; N-(3-(3'',5''-dimethylphenylamino)-7-nitro-1,4-dioxo-1,4-dihydronaphthalen-2-yl)benzenesulfonamide; N-(3-(3'',5''-dimethylphenylamino)-8-nitro-1,4-dioxo-1,4-dihydronaphthalen-2-yl)benzenesulfonamide; N-(3-(3''-chlorophenyl)-1,4-dioxo-1,4-dihydronaphthalen-2-yl)benzenesulfonamide; N-(3-(3''-formylphenyl)-1,4-dioxo-1,4-dihydronaphthalen-2-yl)benzamide; N-(3-(3''-formylphenyl)-1,4-dioxo-1,4-dihydronaphthalen-2-yl)benzenesulfonamide; N-(3-(3''-formylphenyl)-1,4-dioxo-1,4-dihydronaphthalen-2-yl)phenylacetamide; N-(3-(4''-bromophenoxy)-1,4-dioxo-1,4-dihydronaphthalen-2-yl)benzenesulfonamide; N-(3-(4''-bromophenylamino)-1,4-dioxo-1,4-dihydronaphthalen-2-yl)benzenesulfonamide; N-(3-(4''-chlorophenyl)-1,4-dioxo-1,4-dihydronaphthalen-2-yl)benzenesulfonamide; N-(3-(4''-formylphenyl)-1,4-dioxo-1,4-dihydronaphthalen-2-yl)benzenesulfonamide; N-(3-(benzylamino)-1,4-dioxo-1,4-dihydronaphthalen-2-yl)benzenesulfonamide; N-(3-(cyclopentylamino)-1,4-dioxo-1,4-dihydronaphthalen-2-yl)benzenesulfonamide; N-(3-(furan-2''-yl)-1,4-dioxo-1,4-dihydronaphthalen-2-yl)-benzenesulfonamide; N-(3-(furan-3''-yl)-1,4-dioxo-1,4-dihydronaphthalen-2-yl)-benzenesulfonamide; N-(3-(furan-3''-yl)-1,4-dioxo-1,4-dihydronaphthalen-2-yl)phenylacetamide; N-(3-phenoxy-1,4-dioxo-1,4-dihydronaphthalen-2-yl)-benzenesulfonamide; N-(3-phenylamino-1,4-dioxo-1,4-dihydronaphthalen-2-yl)-benzenesulfonamide; N-(5-amino-3-(3'',5''-dimethylphenylamino)-1,4-dioxo-1,4-dihydronaphthalen-2-yl)benzenesulfonamide; N-(6-amino-3-(3'',5''-dimethylphenylamino)-1,4-dioxo-1,4-dihydronaphthalen-2-yl)benzenesulfonamide; N-(7-amino-3-(3'',5''-dimethylphenylamino)-1,4-dioxo-1,4-dihydronaphthalen-2-yl)benzenesulfonamide; N-(8-amino-1,4-dioxo-3-(phenylamino)-1,4-dihydronaphthalen-2-yl)benzenesulfonamide; N-(8-amino-3-(3'',5''-dimethylphenylamino)-1,4-dioxo-1,4-dihydronaphthalen-2-yl)benzenesulfonamide; N-(8-nitro-1,4-dioxo-3-(phenylamino)-1,4-dihydronaphthalen-2-yl)benzenesulfonamide; N-[3-(3,5-dimethylanilino)-1,4-dioxo-1,4-dihydronaphthalen-2-yl]-N-methylbenzenesulfonamide; rhodanine; tamoxifen
IC50: 0.00012 mM for N-(8-amino-1,4-dioxo-3-(phenylamino)-1,4-dihydronaphthalen-2-yl)benzenesulfonamide (pH and temperature not specified in the publication); 0.00054 mM for N-(8-amino-3-(3'',5''-dimethylphenylamino)-1,4-dioxo-1,4-dihydronaphthalen-2-yl)benzenesulfonamide (pH and temperature not specified in the publication); 0.0009 mM for N-(3-(4''-bromophenylamino)-1,4-dioxo-1,4-dihydronaphthalen-2-yl)benzenesulfonamide (pH and temperature not specified in the publication); 0.0017 mM for N-(3-phenylamino-1,4-dioxo-1,4-dihydronaphthalen-2-yl)-benzenesulfonamide (pH and temperature not specified in the publication); 0.0019 mM for N-(3-(4''-bromophenoxy)-1,4-dioxo-1,4-dihydronaphthalen-2-yl)benzenesulfonamide (pH and temperature not specified in the publication); 0.0026 mM for N-(7-amino-3-(3'',5''-dimethylphenylamino)-1,4-dioxo-1,4-dihydronaphthalen-2-yl)benzenesulfonamide (pH and temperature not specified in the publication); 0.0028 mM for N-(3-phenoxy-1,4-dioxo-1,4-dihydronaphthalen-2-yl)-benzenesulfonamide (pH and temperature not specified in the publication); 0.0041 mM for N-(3-(3'',5''-dimethylphenylamino)-1,4-dioxo-1,4-dihydronaphthalen-2-yl)benzenesulfonamide (pH and temperature not specified in the publication); 0.0042 mM for N-(5-amino-3-(3'',5''-dimethylphenylamino)-1,4-dioxo-1,4-dihydronaphthalen-2-yl)benzenesulfonamide (pH and temperature not specified in the publication); 0.0058 mM for N-[3-(3,5-dimethylanilino)-1,4-dioxo-1,4-dihydronaphthalen-2-yl]-N-methylbenzenesulfonamide (pH and temperature not specified in the publication); 0.0066 mM for N-(3-(3'',5''-dimethylphenylamino)-5-nitro-1,4-dioxo-1,4-dihydronaphthalen-2-yl)benzenesulfonamide (pH and temperature not specified in the publication); 0.008 mM for N-(3-(2''-chlorophenyl)-1,4-dioxo-1,4-dihydronaphthalen-2-yl)benzenesulfonamide (pH and temperature not specified in the publication); 0.0084 mM for N-(3-(3''-formylphenyl)-1,4-dioxo-1,4-dihydronaphthalen-2-yl)benzenesulfonamide (pH and temperature not specified in the publication); 0.0096 mM for N-(3-(furan-2''-yl)-1,4-dioxo-1,4-dihydronaphthalen-2-yl)-benzenesulfonamide (pH and temperature not specified in the publication); 0.01 mM for N-(3-(furan-3''-yl)-1,4-dioxo-1,4-dihydronaphthalen-2-yl)-benzenesulfonamide (pH and temperature not specified in the publication); 0.01 mM for N-(3-(3''-formylphenyl)-1,4-dioxo-1,4-dihydronaphthalen-2-yl)benzamide (pH and temperature not specified in the publication); 0.0103 mM for N-(3-(4''-formylphenyl)-1,4-dioxo-1,4-dihydronaphthalen-2-yl)benzenesulfonamide (pH and temperature not specified in the publication); 0.0121 mM for N-(3-(3'',5''-dimethylphenoxy)-1,4-dioxo-1,4-dihydronaphthalen-2-yl)benzenesulfonamide (pH and temperature not specified in the publication); 0.0121 mM for N-(3-(4''-chlorophenyl)-1,4-dioxo-1,4-dihydronaphthalen-2-yl)benzenesulfonamide (pH and temperature not specified in the publication); 0.0145 mM for N-(3-(3''-chlorophenyl)-1,4-dioxo-1,4-dihydronaphthalen-2-yl)benzenesulfonamide (pH and temperature not specified in the publication); 0.019 mM for N-(3-(3''-formylphenyl)-1,4-dioxo-1,4-dihydronaphthalen-2-yl)benzamide (pH and temperature not specified in the publication); 0.0193 mM for N-(3-(furan-3''-yl)-1,4-dioxo-1,4-dihydronaphthalen-2-yl)phenylacetamide (pH and temperature not specified in the publication); 0.0221 mM for N-(3-(3''-formylphenyl)-1,4-dioxo-1,4-dihydronaphthalen-2-yl)phenylacetamide (pH and temperature not specified in the publication); 0.03 mM for N-(3-((2''-methoxyethyl)amino)-1,4-dioxo-1,4-dihydronaphthalen-2-yl)benzenesulfonamide (pH and temperature not specified in the publication); 0.03 mM for N-(3-(cyclopentylamino)-1,4-dioxo-1,4-dihydronaphthalen-2-yl)benzenesulfonamide (pH and temperature not specified in the publication); 0.03 mM for N-(3-(benzylamino)-1,4-dioxo-1,4-dihydronaphthalen-2-yl)benzenesulfonamide (pH and temperature not specified in the publication); 0.03 mM for N-(3-(3'',5''-dimethylphenylamino)-6-nitro-1,4-dioxo-1,4-dihydronaphthalen-2-yl)benzenesulfonamide (pH and temperature not specified in the publication)
IC50: 0.03 mM for N-(3-(3'',5''-dimethylphenylamino)-8-nitro-1,4-dioxo-1,4-dihydronaphthalen-2-yl)benzenesulfonamide (pH and temperature not specified in the publication); 0.03 mM for N-(8-nitro-1,4-dioxo-3-(phenylamino)-1,4-dihydronaphthalen-2-yl)benzenesulfonamide (pH and temperature not specified in the publication)
Source tissue: breast cancer cell; ZR-75-1 cell
Subunits: x * 34000, SDS-PAGE
Molecular weight: 34000 Da (x * 34000, SDS-PAGE)
Cloning: expressed in Escherichia coli Rosetta(DE3)pLysS cells
Purification: Ni-NTA affinity column chromatography, and gel filtration
Names used: arylamine N-acetyltransferase 1; NAT1

Endo, Y.; Yamashita, H.; Takahashi, S.; Sato, S.; Yoshimoto, N.; Asano, T.; Hato, Y.; Dong, Y.; Fujii, Y.; Toyama, T. Immunohistochemical determination of the miR-1290 target arylamine N-acetyltransferase 1 (NAT1) as a prognostic biomarker in breast cancer (2015), BMC Cancer, 14, 990.
Organisms: Homo sapiens
Inhibitors (-): tamoxifen
Source tissue: breast cancer cell
Application: medicine (enzyme expression is correlated with improved overall survival of breast cancer patients. The enzyme is a possible prognostic biomarker for lymph node-positive breast cancer)
Names used: arylamine N-acetyltransferase 1; NAT1

Laurieri, N.; Kawamura, A.; Westwood, I.M.; Varney, A.; Morris, E.; Russell, A.J.; Stanley, L.A.; Sim, E. Differences between murine arylamine N-acetyltransferase type 1 and human arylamine N-acetyltransferase type 2 defined by substrate specificity and inhibitor binding (2014), BMC Pharmacol. Toxicol., 15, 68.
Organisms: Homo sapiens
Protein: NAT2 (P11245)
Substrates and products: acetyl-CoA + 4-aminobenzoate -> CoA + N-acetyl-4-aminobenzoate (6% activity compared to hydralazine); acetyl-CoA + 4-aminoveratrole -> CoA + N-acetyl-4-aminoveratrole (57% activity compared to hydralazine); acetyl-CoA + 4-bromoaniline -> CoA + N-acetyl-4-bromoaniline (72% activity compared to hydralazine); acetyl-CoA + 4-chloroaniline -> CoA + N-acetyl-4-chloroaniline (71% activity compared to hydralazine); acetyl-CoA + 4-hexyloxyaniline -> CoA + N-acetyl-4-hexyloxyaniline (51% activity compared to hydralazine); acetyl-CoA + 4-iodoaniline -> CoA + N-acetyl-4-iodoaniline (65% activity compared to hydralazine); acetyl-CoA + 4-methoxyaniline -> CoA + N-acetyl-4-methoxyaniline (9% activity compared to hydralazine); acetyl-CoA + 4-phenoxyaniline -> CoA + N-acetyl-4-phenoxyaniline (62% activity compared to hydralazine); acetyl-CoA + 5-aminosalicylate -> CoA + N-acetyl-5-aminosalicylate (64% activity compared to hydralazine); acetyl-CoA + hydralazine -> CoA + N-acetylhydralazine (100% activity); acetyl-CoA + isoniazid -> CoA + N-acetylisoniazid (62% activity compared to hydralazine); acetyl-CoA + N-(4-aminobenzoyl)-L-glutamate -> CoA + N-(4-acetylaminobenzoyl)-L-glutamate (3% activity compared to hydralazine); acetyl-CoA + sulfamethazine -> CoA + N-acetylsulfamethazine (46% activity compared to hydralazine)
Inhibitors (-): not inhibited by N-(3-(3,5-dimethylphenylamino)-1,4-dioxo-1,4-dihydronaphthalen-2-yl)benzenesulfonamide
Cloning: expressed in Escherichia coli BL21(DE3)CodonPlus-RIL cells
Purification: Ni-NTA resin column chromatography, and gel filtration
Names used: arylamine N-acetyltransferase type 2; NAT2

Sim, E.; Abuhammad, A.; Ryan, A. Arylamine N-acetyltransferases: from drug metabolism and pharmacogenetics to drug discovery (2014), Br. J. Pharmacol., 171, 2705-2725.
Organisms: Homo sapiens
Substrates and products: acetyl-CoA + 4-aminosalicylate -> CoA + N-acetyl-4-aminosalicylate (substrate for isoform NAT1); acetyl-CoA + hydralazine -> CoA + N-acetylhydralazine (substrate for isoform NAT2); acetyl-CoA + N-(4-aminobenzoyl)-L-glutamate -> CoA + N-(4-acetylaminobenzoyl)-L-glutamate (substrate for isoform NAT1)
Inhibitors (-): piperidinol (strong inhibition)
Function: physiological function (isoform NAT1 is strongly expressed in oestrogen receptor-positive breast cancer and may contribute to folate and acetyl CoA homeostasis)
Source tissue: embryo (isoform NAT1); gut (isoform NAT2); liver (isoform NAT2)
Names used: NAT1 (isoform); NAT2 (isoform)

Deng, Z.J.; Butcher, N.J.; Mortimer, G.M.; Jia, Z.; Monteiro, M.J.; Martin, D.J.; Minchin, R.F. Interaction of human arylamine N-acetyltransferase 1 with different nanomaterials (2014), Drug Metab. Dispos., 42, 377-383.
Organisms: Homo sapiens
Substrates and products: acetyl-CoA + 4-aminobenzoate -> CoA + N-acetyl-4-aminobenzoate
Activators (+): thermo-responsive diblock copolymer nanoparticle
Inhibitors (-): the enzyme is inhibited by layered silicate nanoparticles and layered double hydroxide clays; SiO2; TiO2; ZnO
KM: 0.106 mM for 4-Aminobenzoate (at pH 7.4 and 37°C); 0.438 mM for acetyl-CoA (at pH 7.4 and 37°C)
Localisation: cytosol
Subunits: x * 33000, SDS-PAGE
Molecular weight: 33000 Da (x * 33000, SDS-PAGE)
Thermal stability: 37-47 °C (NAT1 is sensitive to heat denaturation and shows a significant loss in activity as temperature is increased from 37°C to 47°C)
Names used: arylamine-N-acetyltransferase 1; NAT1

Kubiak, X.; Dairou, J.; Dupret, J.M.; Rodrigues-Lima, F. Crystal structure of arylamine N-acetyltransferases: insights into the mechanisms of action and substrate selectivity (2013), Expert. Opin. Drug Metab. Toxicol., 9, 349-362.
Organisms: Bacillus anthracis, Bacillus cereus, Homo sapiens, Mesorhizobium loti, Mycobacterium marinum, Mycolicibacterium smegmatis, Salmonella enterica subsp. enterica serovar Typhimurium
Protein: Q81R98 [Bacillus anthracis]; BC_3483 (Q81AS3) [Bacillus cereus]; NAT2 (P11245), NAT1 (P18440) [Homo sapiens]; mlr4870 (Q98D42) [Mesorhizobium loti]; nat (B2HIZ6) [Mycobacterium marinum]; nat (O86309) [Mycolicibacterium smegmatis]; nhoA (Q00267) [Salmonella enterica subsp. enterica serovar Typhimurium]
Natural substrates and products: acetyl-CoA + an arylamine -> CoA + an N-acetylarylamine [Homo sapiens, Bacillus anthracis, Mycolicibacterium smegmatis, Bacillus cereus, Mesorhizobium loti, Mycobacterium marinum, Salmonella enterica subsp. enterica serovar Typhimurium]
Crystal structure: in complex with 2-bromoacetanilide [Homo sapiens]; in complex with coenzyme A [Homo sapiens, Bacillus anthracis]
Names used: NAT1 [Homo sapiens, Bacillus anthracis, Mycolicibacterium smegmatis, Mycobacterium marinum, Salmonella enterica subsp. enterica serovar Typhimurium]; NAT2 [Homo sapiens]; NAT3 [Bacillus cereus]; NAT31 [Mesorhizobium loti]

Kubiak, X.; Li de la Sierra-Gallay, I.; Chaffotte, A.F.; Pluvinage, B.; Weber, P.; Haouz, A.; Dupret, J.M.; Rodrigues-Lima, F. Structural and biochemical characterization of an active arylamine N-acetyltransferase possessing a non-canonical Cys-His-Glu catalytic triad (2013), J. Biol. Chem., 288, 22493-22505.
Organisms: Bacillus cereus
Substrates and products: acetyl-CoA + 2-aminofluorene -> CoA + N-acetyl-2-aminofluorene; acetyl-CoA + 4-aminosalicylic acid -> CoA + N-acetyl-4-aminosalicylate; acetyl-CoA + isoniazid -> CoA + N-acetylisoniazid
Inhibitors (-): iodoacetamide
KM: 0.05 mM for acetyl-CoA (wild type enzyme, apparent value, with 4-aminosalicylic acid as cosubstrate, at pH 7.5 and 25°C); 0.052 mM for acetyl-CoA (mutant enzyme E123D, apparent value, with 4-aminosalicylic acid as cosubstrate, at pH 7.5 and 25°C); 0.64 mM for 4-aminosalicylic acid (mutant enzyme E123D, apparent value, at pH 7.5 and 25°C); 0.86 mM for 2-Aminofluorene (mutant enzyme E123D, apparent value, at pH 7.5 and 25°C); 1.34 mM for 4-aminosalicylic acid (wild type enzyme, apparent value, at pH 7.5 and 25°C); 5.8 mM for 2-Aminofluorene (wild type enzyme, apparent value, at pH 7.5 and 25°C); 14.55 mM for isoniazid (mutant enzyme E123D, apparent value, at pH 7.5 and 25°C); 76.9 mM for isoniazid (wild type enzyme, apparent value, at pH 7.5 and 25°C)
kcat: 14.3 s-1 for acetyl-CoA (mutant enzyme E123D, apparent value, with 4-aminosalicylic acid as cosubstrate, at pH 7.5 and 25°C); 19.3 s-1 for acetyl-CoA (wild type enzyme, apparent value, with 4-aminosalicylic acid as cosubstrate, at pH 7.5 and 25°C); 43.9 s-1 for 4-aminosalicylic acid (mutant enzyme E123D, apparent value, at pH 7.5 and 25°C); 44.1 s-1 for 2-Aminofluorene (mutant enzyme E123D, apparent value, at pH 7.5 and 25°C); 56.6 s-1 for 4-aminosalicylic acid (wild type enzyme, apparent value, at pH 7.5 and 25°C); 67.4 s-1 for 2-Aminofluorene (wild type enzyme, apparent value, at pH 7.5 and 25°C); 167.1 s-1 for isoniazid (mutant enzyme E123D, apparent value, at pH 7.5 and 25°C); 289.3 s-1 for isoniazid (wild type enzyme, apparent value, at pH 7.5 and 25°C)
kcat/KM: 3.76 mM-1 s-1 for isoniazid (wild type enzyme, apparent value, at pH 7.5 and 25°C); 11.5 mM-1 s-1 for isoniazid (mutant enzyme E123D, apparent value, at pH 7.5 and 25°C); 11.5 mM-1 s-1 for 2-Aminofluorene (wild type enzyme, apparent value, at pH 7.5 and 25°C); 42.4 mM-1 s-1 for 4-aminosalicylic acid (wild type enzyme, apparent value, at pH 7.5 and 25°C); 51.3 mM-1 s-1 for 2-Aminofluorene (mutant enzyme E123D, apparent value, at pH 7.5 and 25°C); 68.4 mM-1 s-1 for 4-aminosalicylic acid (mutant enzyme E123D, apparent value, at pH 7.5 and 25°C); 275 mM-1 s-1 for acetyl-CoA (mutant enzyme E123D, apparent value, with 4-aminosalicylic acid as cosubstrate, at pH 7.5 and 25°C); 390 mM-1 s-1 for acetyl-CoA (wild type enzyme, apparent value, with 4-aminosalicylic acid as cosubstrate, at pH 7.5 and 25°C)
Variants: E123D (the catalytic efficiency is 1.6-4.4 times higher than that of the wild type enzyme)
Subunits: x * 34000, SDS-PAGE; x * 33465, calculated from amino acid sequence
Molecular weight: 33465 Da (x * 33465, calculated from amino acid sequence); 34000 Da (x * 34000, SDS-PAGE)
Crystal structure: hanging drop vapor diffusion method, using 1.6 M sodium citrate, pH 6.5, 0.28 M NDSB-221 as additive
Cloning: expressed in Escherichia coli BL21 cells
Purification: Ni-NTA column chromatography and Mono Q column chromatography
Names used: NAT3

Duval, R.; Xu, X.; Bui, L.C.; Mathieu, C.; Petit, E.; Cariou, K.; Dodd, R.H.; Dupret, J.M.; Rodrigues-Lima, F. Identification of cancer chemopreventive isothiocyanates as direct inhibitors of the arylamine N-acetyltransferase-dependent acetylation and bioactivation of aromatic amine carcinogens (2016), Oncotarget, 7, 8688-8699.
Organisms: Homo sapiens
Substrates and products: 4-nitrophenyl acetate + 4-aminobenzoic acid -> 4-nitrophenol + N-acetyl-4-aminobenzoate
Inhibitors (-): Benzyl isothiocyanate; not inhibited by N-methylphenethylamine. GSH or dithiothreitol are unable to reactivate significantly inhibited isoform NAT1; phenethyl isothiocyanate
IC50: 0.007 mM for Benzyl isothiocyanate (at pH 7.5 and 37°C); 0.015 mM for phenethyl isothiocyanate (at pH 7.5 and 37°C)
Cloning: expressed in Escherichia coli BL21(DE3) cells
Purification: His-select nickel resin column chromatography
Names used: NAT1

Laurieri, N.; Egleton, J.E.; Varney, A.; Thinnes, C.C.; Quevedo, C.E.; Seden, P.T.; Thompson, S.; Rodrigues-Lima, F.; Dairou, J.; Dupret, J.M.; Russell, A.J.; Sim, E. A novel color change mechanism for breast cancer biomarker detection: naphthoquinones as specific ligands of human arylamine N-acetyltransferase 1 (2013), PLoS ONE, 8, e70600.
Organisms: Homo sapiens, Mus musculus
Natural substrates and products: acetyl-CoA + an arylamine -> CoA + an N-acetylarylamine [Mus musculus, Homo sapiens]
Inhibitors (-): N-[3-(3,5-dimethylanilino)-1,4-dioxo-1,4-dihydronaphthalen-2-yl]benzenesulfonamide (93.3% inhibition of isoform NAT1 at 0.03 mM and 10.6% inhibition of isoform NAT2) [Homo sapiens]; N-[3-(3,5-dimethylanilino)-1,4-dioxo-1,4-dihydronaphthalen-2-yl]benzenesulfonamide (37.6% inhibition of isoform Nat1 at 0.03 mM and 92.4% inhibition of isoform Nat2) [Mus musculus]
IC50: 0.0019 mM for N-[3-(3,5-dimethylanilino)-1,4-dioxo-1,4-dihydronaphthalen-2-yl]benzenesulfonamide (isoform Nat2, pH and temperature not specified in the publication) [Mus musculus]; 0.0053 mM for N-[3-(3,5-dimethylanilino)-1,4-dioxo-1,4-dihydronaphthalen-2-yl]benzenesulfonamide (isoform NAT1, pH and temperature not specified in the publication) [Homo sapiens]
Cloning: expressed in Escherichia coli Rosetta(DE3)pLysS cells [Mus musculus, Homo sapiens]
Purification: Ni-NTA column chromatography [Mus musculus, Homo sapiens]
Names used: NAT1 (isoform) [Mus musculus, Homo sapiens]; NAT2 (isoform) [Mus musculus, Homo sapiens]